Organism: Mycobacterium tuberculosis H37Rv
Source: CoryneRegNet 7

Activated targets (1):
- Rv0950c, hypothetical protein: site AGACGTTATCCGCAACCGGA, experimental (Minch et al. 2015), PMID 25581030

Repressed targets (1):
- yrbE1A (Rv0167), membrane protein: site AGACGTTCTGCATCAGCTGGT, experimental (Minch et al. 2015), PMID 25581030

Regulon: whiB3 regulon
Regulator gene: Rv3416, redox-responsive transcriptional regulator WhiB3
